Touch-induced gene expression pathways
Touch signaling and thigmomorphogenesis are regulated by complementary CAMTA3- and JA-dependent pathways. Essam Darwish, et al. Sci Adv. 2022 May;8(20):eabm2091. PMC9122320, F9

Mechanical stimulation results in physical deformation of the cell wall and plasma membrane. Several plasma membrane–associated proteins are important in regulation of downstream signaling and gene expression. Mechanically activated Ca2+ channels allow influx of Ca2+ ions from the apoplast to the intracellular space. Ca2+ may be captured by calmodulins, which, in turn, may modulate the activity of downstream regulators such as the transcription factors CAMTA1-3. Next, CAMTA1-3 activate the expression of JA-independent touch-responsive genes, e.g., cell wall modifiers (EXLA1/3 and TCH4) and other calmodulins (TCH2/3 and CML23), potentially acting as a positive feedback loop. Simultaneously, mechanical stimulation also results in activation of a JA-dependent signaling pathway mediated by MYC2/3/4/5 transcription factors, activating downstream genes involved in defense and JA biosynthesis [such as 13-lipoxygenases (LOX), 12-oxophytodienoic acid (OPDA) reductases, and allene oxide cyclases], also acting as a positive feedback loop. Kinases such as calcium-dependent protein kinases (CDPKs) and mitogen-activated protein kinases (MAPKs) are likely involved in mediating signaling from, e.g., the plasma membrane to downstream regulators such as TREPH1 and transcription factors. Feronia (FER) receptor–like kinase negatively regulates excessive JA-dependent touch signaling, likely by inhibitory phosphorylation of MYC2/3/4/5. FER may also regulate part of the touch response independently of JA/MYC2 pathways. Some overlap between the JA-dependent and JA-independent signaling pathways also occurs, as, for instance, bHLH19 requires both pathways to be fully touch-induced. Collectively, all these changes can translate into various thigmomorphogenic and defense-related responses.

Text mining of the figure suggests these Homo sapiens genes: FER
